alpha-L-Rha-(1->2)-alpha-L-Rha-(1->3)-alpha-D-GlcNAc-PP-Und (cpd47329) in ModelSEED biochemistry

formula C75H123NO20P2, charge -2, mass 1420.739; SMILES CC(=O)N[C@H]1[C@@H](OP(=O)([O-])OP(=O)([O-])OC/C=C(/C)CC/C=C(/C)CC/C=C(/C)CC/C=C(/C)CC/C=C(/C)CC/C=C(/C)CC/C=C(/C)CC/C=C(/C)CC/C=C(\C)CC/C=C(\C)CCC=C(C)C)O[C@H](CO)[C@@H](O)[C@@H]1O[C@@H]1O[C@@H](C)[C@H](O)[C@@H](O)[C@H]1O[C@@H]1O[C@@H](C)[C@H](O)[C@@H](O)[C@H]1O; InChIKey FZENLKJRGIUNSR-MNVCLICSSA-L

Synonyms: alpha-L-rhamnopyranosyl-(1->2)-alpha-L-rhamnopyranosyl-(1->3)-N-acetyl-alpha-D-glucosaminyl-diphospho-ditrans,octacis-undecaprenol

MetaCyc CPD-23866

Formed in:
- dTDP-rhamnose + alpha-L-Rha-(1->3)-alpha-D-GlcNAc-PP-Und <=> H+ + dTDP + alpha-L-Rha-(1->2)-alpha-L-Rha-(1->3)-alpha-D-GlcNAc-PP-Und (rxn60548)
Consumed in:
- dTDP-rhamnose + alpha-L-Rha-(1->2)-alpha-L-Rha-(1->3)-alpha-D-GlcNAc-PP-Und <=> H+ + dTDP + alpha-L-Rha-(1->3)-alpha-L-Rha-(1->2)-alpha-L-Rha-(1->3)-alpha-D-GlcNAc-PP-Und (rxn58207)